XCL1: innate immunity interactions
Curated in InnateDB. Organism: Homo sapiens.

XCR1 interacts with XCL1 (physical association). saturation binding, pre-B-lymphocyte, PMID 9632725